Fur regulon
Bacillus licheniformis DSM 13, RegPrecise 3

Biological process: Iron homeostasis
Effector: Iron ion, (Fe2+)
Regulator family: FUR
Regulator locus tag: BLi02503
Regulog: Fur - Bacillales
Regulator type: Transcription factor
Regulation mode: repressor
Size: 51 genes in 21 operons
Method: comparative genomics reconstruction; positions are relative to the first gene's start codon

Regulated operons:
Operon yxeB
  Site: AATGCGAATCATTATCACT at -58 (score 5.6)
  yxeB (BLi04262): Fe3+-hydroxamate ABC transporter substrate-binding protein
Operon yfiZ-yfhA-yusV-BLi03471-yusU
  Site: ATTGAAAATGATTTTCAAG at -81 (score 5.8)
  yfiZ (BLi03474): Iron(III) siderophore transport permease
  yfhA (BLi03473): Iron(III) siderophore transport permease
  yusV (BLi03472): Iron(III)-siderophore transporter (ATP binding component)
  BLi03471: Uncharacterized Fe-S protein
  yusU (BLi03470): Hypothetical protein
Operon yumC
  Site: ATTAAGAACAATTTTCATT at -36 (score 4.9)
  yumC (BLi03393): Ferredoxin--NADP reductase 2
Operon exlX
  Site: AATGATAATGGTTCTCAAT at -40 (score 6)
  exlX (BLi02271): Extracellular endoglucanase precursor (expansin)
Operon miaB-ymcA
  Site: ATTGATAATCATTTTCAGT at -108 (score 6.2)
  miaB (BLi01925): (dimethylallyl)adenosine tRNA methylthiotransferase
  ymcA (BLi01926): Uncharacterized protein involved in biofilm formation
Operon ykuN-ykuO-ykuP
  Sites: ATTGATAATCATTATCATT at -73 (score 6.7); AATGAAAATCATTATCAAT at -35 (score 6.5)
  ykuN (BLi01629): Flavodoxin
  ykuO (BLi01630): BNR-repeat containing protein
  ykuP (BLi01631): Flavodoxin
Operon yhfQ-yfmD-yfmE
  Site: AATGATAATGATTATCATT at -77 (score 6.7)
  yhfQ (BLi01111): Putative iron(III) dicitrate-binding lipoprotein
  yfmD (BLi01112): Iron-dicitrate ABC transporter (permease)
  yfmE (BLi01113): Iron-dicitrate ABC transporter (permease)
Operon yfiY
  Site: CTTGAAAATCATTTTCAAT at -90 (score 5.8)
  yfiY (BLi03475): ABC-type Fe3+-siderophore transport system, periplasmic iron-binding component
Operon yfhC
  Site: AATGATAATCATTTTCATT at -33 (score 6.5)
  yfhC (BLi00873): Putative nitroreductase family protein
Operon yclN-yclO-yclP-yclQ
  Site: ATTGATAATGATaATCAtT at -46 (score 6.4)
  yclN (BLi00463): Iron compound ABC uptake transporter permease protein
  yclO (BLi00464): Iron compound ABC uptake transporter permease protein
  yclP (BLi00465): Iron compound ABC uptake transporter ATP-binding protein
  yclQ (BLi00466): Iron compound ABC uptake transporter substrate-binding protein
Operon nikA-nikB-nikC-nikD-nikE
  Sites: AATGATTATCATTATCATT at -241 (score 6.3); AATGAAAATGATTATCAAC at -41 (score 6)
  nikA (BLi02811): Nickel ABC transporter, periplasmic nickel-binding protein NikA (TC 3.A.1.5.3)
  nikB (BLi02812): Nickel transport system permease protein NikB (TC 3.A.1.5.3)
  nikC (BLi02813): Nickel transport system permease protein NikC (TC 3.A.1.5.3)
  nikD (BLi02814): Nickel transport ATP-binding protein NikD (TC 3.A.1.5.3)
  nikE (BLi02815): Nickel transport ATP-binding protein NikE (TC 3.A.1.5.3)
Operon fur
  Sites: ATTTATAATGATTATTAAA at -119 (score 5); ATTTATAATGATTATAGTT at -79 (score 4.9)
  fur (BLi02503): Transcriptional regulator for iron transport and metabolism, Fur family
Operon fhuD
  Site: ATTGATAATGATTCTCTTT at -53 (score 5.8)
  fhuD (BLi02658): Ferrichrome-binding periplasmic protein precursor (TC 3.A.1.14.3)
Operon fhuB-fhuG-fhuC
  Site: AATGATAATCGTTATCGGT at -46 (score 5.5)
  fhuB (BLi03521): Ferrichrome transport system permease protein FhuB (TC 3.A.1.14.3)
  fhuG (BLi03520): Ferrichrome transport system permease protein FhuG
  fhuC (BLi03519): Ferrichrome transport ATP-binding protein FhuC (TC 3.A.1.14.3)
Operon feuA-feuB-feuC-besA
  Sites: TATCATTATGATTTTCATT at -302 (score 5.1); ATTGATAATAGTTATCAAT at -41 (score 6.1)
  feuA (BLi03906): Fe3+-bacillibactin ABC transporter substrate-binding protein
  feuB (BLi03905): Fe3+-bacillibactin ABC transporter permease
  feuC (BLi03904): Fe3+-bacillibactin ABC transporter permease
  besA (BLi03903): Trilactone hydrolase [bacillibactin] siderophore
Operon ypbR
  Sites: ATTGAAAATGATTATCATT at -307 (score 6.5); GATGATAAACATTCTCATT at -277 (score 5.4)
  ypbR (BLi02343): Putative GTP-binding protein
Operon ydbN
  Site: ATTGATAATGATTATCAAT at -207 (score 6.7)
  ydbN (BLi00541): Hypothetical protein
Operon dhbA-dhbC-dhbE-dhbB-dhbF
  Site: AATGATTATCATTATCAAT at -88 (score 6.4)
  dhbA (BLi03902): 2,3-dihydro-2,3-dihydroxybenzoate dehydrogenase (EC 1.3.1.28)
  dhbC (BLi03901): Isochorismate synthase (EC 5.4.4.2)
  dhbE (BLi03900): 2,3-dihydroxybenzoate-AMP ligase (EC 2.7.7.58)
  dhbB (BLi03899): Isochorismatase (EC 3.3.2.1)
  dhbF (BLi03898): Siderophore 2,3-dihydroxybenzoate-glycine-threonine trimeric ester bacillibactin synthetase
Operon feoA
  Site: TATGATAACGATTATCATT at -42 (score 5.9)
  feoA (BLi04266): Ferrous iron uptake system protein A
Operon dat-ddc-rhbC-rhbD-iucD-rhbF
  Site: AATGATAATCTTTATCAAT at -35 (score 6.2)
  dat (BLi01183): Siderophore biosynthesis diaminobutyrate--2-oxoglutarate aminotransferase (EC 2.6.1.76)
  ddc (BLi01184): Siderophore biosynthesis L-2,4-diaminobutyrate decarboxylase
  rhbC (BLi01185): Rhizobactin siderophore biosynthesis protein
  rhbD (BLi01186): Siderophore synthetase small component, acetyltransferase
  iucD (BLi01187): Possible L-lysine 6-monooxygenase (NADPH)
  rhbF (BLi01188): Siderophore synthetase component, ligase
Operon fer
  Site: TGTGATAAGCATTCTCAAT at -143 (score 5.2)
  fer (BLi02443): Ferredoxin
